Organism: Homo sapiens
Source: CollecTRI2
Regulator class: candidate transcription cofactor
Content: signed links from curated resources and from text mining of abstracts (ExTRI2); counts in brackets are statements of an increase or a decrease

Activated targets (99):
- ACADM (acyl-CoA dehydrogenase medium chain): ExTRI2; PMID 15927499, 7829528, 25505263
- ADHFE1 (alcohol dehydrogenase iron containing 1): ExTRI2; PMID 27246978
- ADIPOR1 (adiponectin receptor 1): ExTRI2; PMID 32272950
- AKT1 (AKT serine/threonine kinase 1): ExTRI2 (2 up, 0 down); PMID 24332918, 26174078, 21854881
- BCL2 (BCL2 apoptosis regulator): ExTRI2 (3 up, 0 down); PMID 19561102, 37974232, 12967636
- BCL2A1 (BCL2 related protein A1): ExTRI2 (2 up, 0 down); PMID 20351780, 25870185
- BCL2L1 (BCL2 like 1): ExTRI2 (2 up, 0 down); PMID 19561102, 12967636
- CA2 (carbonic anhydrase 2): ExTRI2 (3 up, 1 down); PMID 11278767, 7696308, 21479077, 8980645
- CASP1 (caspase 1): ExTRI2; PMID 29885667
- CAT (catalase): ExTRI2; PMID 21460217
- CCL2 (C-C motif chemokine ligand 2): ExTRI2 (8 up, 0 down); PMID 34014157, 25870185, 35879596, 20123721, 24672802, 18619964
- CD40 (CD40 molecule): ExTRI2; PMID 16148103
- CD40LG (CD40 ligand): ExTRI2; PMID 14663101
- CD69 (CD69 molecule): ExTRI2 (2 up, 0 down); PMID 16148103, 11449358
- CD80 (CD80 molecule): ExTRI2 (3 up, 0 down); PMID 16388710, 17880727, 11145027
- CD86 (CD86 molecule): ExTRI2 (12 up, 1 down); PMID 21251902, 16148103, 17569333, 23055194, 16388710, 11189451, 15214052, 17880727 and 3 more
- CRP (C-reactive protein): ExTRI2; PMID 29024428, 17301219
- CS (citrate synthase): ExTRI2; PMID 9837903, 18313071, 8098534
- CSF2 (colony stimulating factor 2): ExTRI2; PMID 9009333
- CSK (C-terminal Src kinase): ExTRI2; PMID 7862631
- CTLA4 (cytotoxic T-lymphocyte associated protein 4): ExTRI2; PMID 21827871
- CTNNB1 (catenin beta 1): ExTRI2; PMID 19369584
- CXCL3 (C-X-C motif chemokine ligand 3): ExTRI2; PMID 18619964
- CXCL8 (C-X-C motif chemokine ligand 8): ExTRI2 (19 up, 0 down); PMID 28976240, 17244794, 10616757, 10466876, 25058444, 20123721, 21565524, 16481340 and 4 more
- CYP19A1 (cytochrome P450 family 19 subfamily A member 1): ExTRI2; PMID 15183689
- DLL1 (delta like canonical Notch ligand 1): ExTRI2 (2 up, 0 down); PMID 22933632
- EGF (epidermal growth factor): ExTRI2; PMID 32302357
- EGFR (epidermal growth factor receptor): ExTRI2; PMID 15194479
- EGLN3 (egl-9 family hypoxia inducible factor 3): ExTRI2; PMID 17434750
- EPHA8 (EPH receptor A8): ExTRI2; PMID 7862631
- EPHB1 (EPH receptor B1): ExTRI2; PMID 21854881
- FGF1 (fibroblast growth factor 1): ExTRI2; PMID 11516157
- FOS (Fos proto-oncogene, AP-1 transcription factor subunit): ExTRI2; PMID 11339820
- FUS (FUS DNA/RNA binding protein): ExTRI2; PMID 26335776
- G6PD (glucose-6-phosphate dehydrogenase): ExTRI2; PMID 7907093
- GAPDH (glyceraldehyde-3-phosphate dehydrogenase): ExTRI2 (7 up, 1 down); PMID 19936900, 27908246, 9531491, 16551514, 11233170, 14690245, 10196153
- GLUL (glutamate-ammonia ligase): ExTRI2; PMID 8100224, 11795885, 7961947
- GPX3 (glutathione peroxidase 3): ExTRI2; PMID 21995449
- HLA-E (major histocompatibility complex, class I, E): ExTRI2 (2 up, 0 down); PMID 25735891
- HMGB1 (high mobility group box 1): ExTRI2 (3 up, 0 down); PMID 18331466
- HSPA1B (heat shock protein family A (Hsp70) member 1B): ExTRI2; PMID 11563678, 19116924
- HSPA4 (heat shock protein family A (Hsp70) member 4): ExTRI2; PMID 16792689
- ICAM1 (intercellular adhesion molecule 1): ExTRI2 (9 up, 1 down); PMID 27158334, 8683139, 9009333, 10021466, 22160869, 9025277
- IFNA1 (interferon alpha 1): ExTRI2 (3 up, 0 down); PMID 18256040, 17164250
- IFNB1 (interferon beta 1): ExTRI2 (4 up, 0 down); PMID 25506707
- IFNG (interferon gamma): ExTRI2 (19 up, 4 down); PMID 18442794, 12407015, 11449358, 25944185, 33782752, 8960825, 27119521, 14678270 and 10 more
- IGF1R (insulin like growth factor 1 receptor): ExTRI2 (5 up, 0 down); PMID 16985260, 12970367
- IL10 (interleukin 10): ExTRI2 (11 up, 4 down); PMID 37317255, 18442794, 11067908, 25463133, 26452441, 27119521, 17688190, 32473073 and 6 more
- IL12B (interleukin 12B): ExTRI2 (3 up, 0 down); PMID 10092772, 27119521, 21052488
- IL15 (interleukin 15): ExTRI2; PMID 10092772
- IL18 (interleukin 18): ExTRI2; PMID 19204428
- IL1A (interleukin 1 alpha): ExTRI2; PMID 9025277
- IL1B (interleukin 1 beta): ExTRI2 (7 up, 2 down); PMID 15996195, 15214052, 29885667, 33782752, 35009003, 33574907, 9686605, 30442172
- IL2 (interleukin 2): ExTRI2 (2 up, 0 down); PMID 25408301, 19144078
- IL2RB (interleukin 2 receptor subunit beta): ExTRI2; PMID 12056808
- IL4 (interleukin 4): ExTRI2 (2 up, 0 down); PMID 18442794, 12383583
- IL6 (interleukin 6): ExTRI2 (17 up, 1 down); PMID 14573621, 25870185, 24672802, 9025277, 25058444, 10021466, 12654095, 35009003 and 7 more
- IRAK1 (interleukin 1 receptor associated kinase 1): ExTRI2 (2 up, 0 down); PMID 21775438
- JUN (Jun proto-oncogene, AP-1 transcription factor subunit): ExTRI2; PMID 11339820
- KL (klotho): ExTRI2; PMID 37715411
- LYZ (lysozyme): ExTRI2; PMID 10196153, 10866066
- MAP1LC3A (microtubule associated protein 1 light chain 3 alpha): ExTRI2; PMID 19665009
- MAPK1 (mitogen-activated protein kinase 1): ExTRI2 (2 up, 0 down); PMID 26840563, 26477505
- MAPK14 (mitogen-activated protein kinase 14): ExTRI2 (3 up, 0 down); PMID 28283579, 12594256
- MAPK8 (mitogen-activated protein kinase 8): ExTRI2; PMID 22315307
- MDH2 (malate dehydrogenase 2): ExTRI2 (4 up, 0 down); PMID 9102459, 7910565, 8645694, 16791320
- ME2 (malic enzyme 2): ExTRI2 (5 up, 0 down); PMID 9102459, 10350605, 12839985, 9865953, 28457707, 9860959, 18313071
- MICA (MHC class I polypeptide-related sequence A): ExTRI2; PMID 16762772
- MMP2 (matrix metallopeptidase 2): ExTRI2; PMID 33307322
- MMP9 (matrix metallopeptidase 9): ExTRI2; PMID 33307322
- MPO (myeloperoxidase): ExTRI2; PMID 25463133
- MYC (MYC proto-oncogene, bHLH transcription factor): ExTRI2 (2 up, 0 down); PMID 21995449, 26174078
- MYD88 (MYD88 innate immune signal transduction adaptor): ExTRI2; PMID 33488933, 34998273, 30584891, 33574907
- NCAM1 (neural cell adhesion molecule 1): ExTRI2; PMID 1690136
- NLRP3 (NLR family pyrin domain containing 3): ExTRI2; PMID 29885667
- NOS2 (nitric oxide synthase 2): ExTRI2; PMID 12225989
- OLR1 (oxidized low density lipoprotein receptor 1): ExTRI2 (2 up, 0 down); PMID 27158334
- OXSM (3-oxoacyl-ACP synthase, mitochondrial): ExTRI2 (3 up, 1 down); PMID 37087461, 37170129
- PFKFB3 (6-phosphofructo-2-kinase/fructose-2,6-biphosphatase 3): ExTRI2; PMID 32155663
- PIK3CA (phosphatidylinositol-4,5-bisphosphate 3-kinase catalytic subunit alpha): ExTRI2 (2 up, 0 down); PMID 26174078
- POU5F1 (POU class 5 homeobox 1): ExTRI2; PMID 29546877, 21995449
- PPARA (peroxisome proliferator activated receptor alpha): ExTRI2; PMID 36692509
- PPARGC1A (PPARG coactivator 1 alpha): ExTRI2; PMID 26812922
- PRDX5 (peroxiredoxin 5): ExTRI2; PMID 10082648
- PRKAA2 (protein kinase AMP-activated catalytic subunit alpha 2): ExTRI2; PMID 32155663
- PTGS2 (prostaglandin-endoperoxide synthase 2): ExTRI2 (5 up, 0 down); PMID 12225989
- RLF (RLF zinc finger): ExTRI2; PMID 26621552
- SELE (selectin E): ExTRI2 (6 up, 0 down); PMID 25220060, 8683139, 10021466, 9009333
- SOD2 (superoxide dismutase 2): ExTRI2 (2 up, 0 down); PMID 20351780, 25870185, 24151936, 27774450
- TGFB1 (transforming growth factor beta 1): ExTRI2 (3 up, 1 down); PMID 31673102, 18442794, 22282240, 26452441
- TLR2 (toll like receptor 2): ExTRI2 (7 up, 0 down); PMID 19306954, 33913537, 17934735, 19527807, 20402063
- TLR4 (toll like receptor 4): ExTRI2 (15 up, 1 down); PMID 27158334, 30584891, 33574907, 33488933, 19306954, 34998273, 19875724, 15214052 and 10 more
- TLR6 (toll like receptor 6): ExTRI2; PMID 17934735
- TNF (tumor necrosis factor): ExTRI2 (19 up, 2 down); PMID 9711934, 29134442, 15214052, 12505167, 9025277, 14688078, 30710197, 17675567 and 10 more
- TREM2 (triggering receptor expressed on myeloid cells 2): ExTRI2 (2 up, 0 down); PMID 32381365
- TXN (thioredoxin): ExTRI2; PMID 28680529
- TXNL1 (thioredoxin like 1): ExTRI2; PMID 21995449
- ULBP2 (UL16 binding protein 2): ExTRI2; PMID 25687758
- VCAM1 (vascular cell adhesion molecule 1): ExTRI2 (7 up, 1 down); PMID 27158334, 8683139, 10021466, 9009333, 22160869

Repressed targets (50):
- ERBB2 (erb-b2 receptor tyrosine kinase 2): ExTRI2; PMID 36499558
- VEGFA (vascular endothelial growth factor A): ExTRI2 (1 up, 1 down); PMID 23491717
- PPARG (peroxisome proliferator activated receptor gamma): ExTRI2 (1 up, 4 down); PMID 37935755, 27742830, 23456093
- SELP (selectin P): ExTRI2 (0 up, 2 down); PMID 19192108
- ACTA2 (actin alpha 2, smooth muscle): ExTRI2; PMID 24886395
- SMPD3 (sphingomyelin phosphodiesterase 3): ExTRI2; PMID 23840630
- SMPD2 (sphingomyelin phosphodiesterase 2): ExTRI2; PMID 23840630
- FASN (fatty acid synthase): ExTRI2; PMID 37935755
- IL5 (interleukin 5): ExTRI2; PMID 25861992
- ADIPOQ (adiponectin, C1Q and collagen domain containing): ExTRI2; PMID 36692509
- DHFR (dihydrofolate reductase): ExTRI2 (1 up, 2 down); PMID 1359644, 8976559, 1680394
- SCARB1 (scavenger receptor class B member 1): ExTRI2; PMID 27742830
- CXCR4 (C-X-C motif chemokine receptor 4): ExTRI2; PMID 12824285, 29627450
- PYGB (glycogen phosphorylase B): ExTRI2; PMID 20301118
- TLR3 (toll like receptor 3): ExTRI2 (0 up, 3 down); PMID 35009003
- ABCA1 (ATP binding cassette subfamily A member 1): ExTRI2; PMID 27742830
- CDH1 (cadherin 1): ExTRI2 (1 up, 6 down); PMID 31222140, 31996768, 28680529
- YBX1 (Y-box binding protein 1): ExTRI2; PMID 19470374
- NFATC2 (nuclear factor of activated T cells 2): ExTRI2; PMID 15749853
- GATA3 (GATA binding protein 3): ExTRI2 (1 up, 1 down); PMID 15749853
- SOCS3 (suppressor of cytokine signaling 3): ExTRI2 (3 up, 1 down); PMID 15972659, 15749853
- SNCA (synuclein alpha): ExTRI2; PMID 31861692
- ME1 (malic enzyme 1): ExTRI2; PMID 8096339
- CCNE1 (cyclin E1): ExTRI2; PMID 33307168
- ABCG1 (ATP binding cassette subfamily G member 1): ExTRI2; PMID 27742830
- CEBPA (CCAAT enhancer binding protein alpha): ExTRI2 (0 up, 3 down); PMID 37935755
- CEBPB (CCAAT enhancer binding protein beta): ExTRI2; PMID 37935755
- OMA1 (OMA1 zinc metallopeptidase): ExTRI2; PMID 36818283
- TNFRSF8 (TNF receptor superfamily member 8): ExTRI2 (3 up, 1 down); PMID 12847694
- CCR7 (C-C motif chemokine receptor 7): ExTRI2; PMID 12824285
- CASP3 (caspase 3): ExTRI2 (1 up, 5 down); PMID 33782752, 18692161, 14720522, 10205159, 12967636
- MUC1 (mucin 1, cell surface associated): ExTRI2 (1 up, 1 down); PMID 22595192, 16619287
- MAP2 (microtubule associated protein 2): ExTRI2; PMID 14688078
- PCNA (proliferating cell nuclear antigen): ExTRI2; PMID 29596871
- BIRC5 (baculoviral IAP repeat containing 5): ExTRI2 (1 up, 1 down); PMID 19561102, 37859823
- TP53 (tumor protein p53): ExTRI2; PMID 21995449, 35517847
- IFIH1 (interferon induced with helicase C domain 1): ExTRI2 (0 up, 3 down); PMID 35009003
- DDIT3 (DNA damage inducible transcript 3): ExTRI2; PMID 32844579
- DNAH8 (dynein axonemal heavy chain 8): ExTRI2 (1 up, 1 down); PMID 16672234, 19224397
- PON1 (paraoxonase 1): ExTRI2 (1 up, 1 down); PMID 25463133
- SOX9 (SRY-box transcription factor 9): ExTRI2 (1 up, 1 down); PMID 27118120
- AKR1A1 (aldo-keto reductase family 1 member A1): ExTRI2; PMID 28955994
- EZR (ezrin): ExTRI2; PMID 17670764
- FAS (Fas cell surface death receptor): ExTRI2 (3 up, 1 down); PMID 21792879, 16619219
- TBX21 (T-box transcription factor 21): ExTRI2 (0 up, 2 down); PMID 15749853
- VWF (von Willebrand factor): ExTRI2 (0 up, 2 down); PMID 19192108
- COL11A2 (collagen type XI alpha 2 chain): ExTRI2; PMID 12967636
- IL17A (interleukin 17A): ExTRI2 (2 up, 3 down); PMID 26448578, 26452441, 19116924, 18276192
- BAX (BCL2 associated X, apoptosis regulator): ExTRI2 (0 up, 4 down); PMID 37974232, 18086682, 27818197, 12967636
- PHB1 (prohibitin 1): ExTRI2 (0 up, 2 down); PMID 20301118

Targets with no sign in the literature, given a positive sign by the database's default rules (39):
- ACACA (acetyl-CoA carboxylase alpha): ExTRI2; PMID 34557266
- ADH5 (alcohol dehydrogenase 5 (class III), chi polypeptide): ExTRI2; PMID 34557266
- ALDH2 (aldehyde dehydrogenase 2 family member): ExTRI2; PMID 34557266
- ALOX12B (arachidonate 12-lipoxygenase, 12R type): ExTRI2; PMID 21821891
- CCL20 (C-C motif chemokine ligand 20): ExTRI2; PMID 25870185
- CLPP (caseinolytic mitochondrial matrix peptidase proteolytic subunit): ExTRI2; PMID 35653190
- COX5B (cytochrome c oxidase subunit 5B): ExTRI2; PMID 34364401
- DHX32 (DEAH-box helicase 32 (putative)): ExTRI2; PMID 17174952
- ECHS1 (enoyl-CoA hydratase, short chain 1): ExTRI2; PMID 34557266
- EHHADH (enoyl-CoA hydratase and 3-hydroxyacyl CoA dehydrogenase): ExTRI2; PMID 34557266
- GAD2 (glutamate decarboxylase 2): ExTRI2; PMID 8743289
- GRP (gastrin releasing peptide): ExTRI2; PMID 23768205, 19458203
- HIBCH (3-hydroxyisobutyryl-CoA hydrolase): ExTRI2; PMID 34557266
- HIF1A (hypoxia inducible factor 1 subunit alpha): ExTRI2; PMID 20695501
- HSF1 (heat shock transcription factor 1): ExTRI2; PMID 24065656
- HSP90AA1 (heat shock protein 90 alpha family class A member 1): ExTRI2; PMID 23144451
- HSP90B2P (heat shock protein 90 beta family member 2, pseudogene): ExTRI2; PMID 7693941
- HSPE1 (heat shock protein family E (Hsp10) member 1): ExTRI2; PMID 11395498
- ITIH4 (inter-alpha-trypsin inhibitor heavy chain 4): ExTRI2; PMID 20617151
- LALBA (lactalbumin alpha): ExTRI2; PMID 8637013, 11563916, 7913682, 8980675
- LCN2 (lipocalin 2): ExTRI2; PMID 20853162
- LRPPRC (leucine rich pentatricopeptide repeat containing): ExTRI2; PMID 23144451
- MRPS12 (mitochondrial ribosomal protein S12): ExTRI2; PMID 18790094
- NANOG (Nanog homeobox): ExTRI2; PMID 21995449
- NFATC1 (nuclear factor of activated T cells 1): ExTRI2; PMID 36434268
- POTEF (POTE ankyrin domain family member F): ExTRI2; PMID 17939680
- PRMT1 (protein arginine methyltransferase 1): ExTRI2; PMID 31467116
- PRNP (prion protein (Kanno blood group)): ExTRI2; PMID 20930564
- RNASE3 (ribonuclease A family member 3): ExTRI2; PMID 8095049
- RUMY1 (regulator of UNG2 and MKLN1 interacting yippee protein 1): ExTRI2; PMID 26926787
- S100A9 (S100 calcium binding protein A9): ExTRI2; PMID 27109773
- SLC18A2 (solute carrier family 18 member A2): ExTRI2; PMID 19457116
- SLC6A8 (solute carrier family 6 member 8): ExTRI2; PMID 34364401
- SREBF1 (sterol regulatory element binding transcription factor 1): ExTRI2; PMID 34557266
- STAT3 (signal transducer and activator of transcription 3): ExTRI2; PMID 21995449
- TBXAS1 (thromboxane A synthase 1): ExTRI2; PMID 9873013
- TERT (telomerase reverse transcriptase): ExTRI2; PMID 21995449
- TIMP1 (TIMP metallopeptidase inhibitor 1): ExTRI2; PMID 20853162
- VHL (von Hippel-Lindau tumor suppressor): ExTRI2; PMID 20600107

Regulator: HSPD1 (heat shock protein family D (Hsp60) member 1)
